GTF2IP14 (Homo sapiens): relations recorded in Comparative Toxicogenomics Database

GTF2IP14 is affected by aristolochic acid A [PMID 33212167]; cadmium dichloride [PMID 26472689].